uncharacterized protein
KEGG ortholog K06987

Functional classification
- KEGG Orthology (KO) > Not Included in Pathway or Brite > Poorly characterized > Function unknown

Genes in model organisms
- Pseudomonas aeruginosa PAO1: PA0891

Cross-references
- COG: COG3608
